Pathway: S-adenosyl-L-methionine biosynthesis
Organism: Mus musculus (Mouse)

Class: Amino-acid biosynthesis

Sub-pathway: S-adenosyl-L-methionine from L-methionine
Step 1 of 1: S-adenosylmethionine synthase isoform type-1, gene Mat1a, UniProt Q91X83, EC 2.5.1.6
  L-methionine + ATP + H2O = S-adenosyl-L-methionine + phosphate + diphosphate [RHEA:21080] PMID:8314764
  Cofactors: Mg(2+), K(+)
  Function: Catalyzes the formation of S-adenosylmethionine from methionine and ATP. The reaction comprises two steps that are both catalyzed by the same enzyme: formation of S-adenosylmethionine (AdoMet) and triphosphate, and subsequent hydrolysis of the triphosphate.
  Evidence for the pathway: experimental (PMID:8314764)
Step 1 of 1: S-adenosylmethionine synthase isoform type-2, gene Mat2a, UniProt Q3THS6, EC 2.5.1.6
  L-methionine + ATP + H2O = S-adenosyl-L-methionine + phosphate + diphosphate [RHEA:21080]
  Cofactors: Mg(2+), K(+)
  Function: Catalyzes the formation of S-adenosylmethionine from methionine and ATP. The reaction comprises two steps that are both catalyzed by the same enzyme: formation of S-adenosylmethionine (AdoMet) and triphosphate, and subsequent hydrolysis of the triphosphate.
  Evidence for the pathway: by similarity
Step 1 of 1: Methionine adenosyltransferase 2 subunit beta, gene Mat2b, UniProt Q99LB6
  Function: Regulatory subunit of S-adenosylmethionine synthetase 2, an enzyme that catalyzes the formation of S-adenosylmethionine from methionine and ATP. Regulates MAT2A catalytic activity by changing its kinetic properties, increasing its affinity for L-methionine. Can bind NADP (in vitro).
  Evidence for the pathway: by similarity
